VAPA (VAMP (vesicle-associated membrane protein)-associated protein A, 33kDa)
Signalling relations curated in SPIKE. Organism: Homo sapiens.

Interacts with: SIK1 (IP) [PMID 16189514]; VAMP2 (IP) [PMID 16189514]; VAMP1 (IP) [PMID 16189514]